Pathway figure: Nitric Oxide-Sensing H-NOX Proteins Govern Bacterial Communal Behavior
Paper: Nitric Oxide-Sensing H-NOX Proteins Govern Bacterial Communal Behavior. Lars Plate, et al. Trends Biochem Sci. ;38(11):10.1016/j.tibs.2013.08.008. PMC3819143, F6

Caption: A. H-NOX signaling in V. fischeri in the symbiosis with the Hawaiian bobtail squid E. scolopes. Bacteria encounter NO during colonization of the squid light organ. NO-bound H-NOX inhibits autophosphorylation of the associated HK. Through an uncharacterized phosphorelay system, the NO-bound HnoX downregulates the expression of a gene set containing a Fur-binding motif in the promoter region. A subset of genes repress hemin-specific iron-uptake and utilization genes. Downregulation of intracellular iron levels in response to NO primes V. fischeri for exposure to ROS during the course of colonization.B. Interaction between the H-NOX signaling and quorum sensing pathway in V. harveyi. Quorum sensing autoinducers control the activity of three sensor HKs (CqsS, LuxN and LuxPQ). Phosphotransfer from all three HKs to a single Hpt protein, LuxU, and a RR, LuxO, integrates the quorum sensing signal. LuxO controls the expression of small regulatory RNAs Qrr1–5, which in turn repress LuxR expression. LuxU is the final transcriptional activator of quorum sensing genes, regulating bioluminescence and other communal responses. NO-bound HnoK inhibits the activity of the associated HqsK histine kinase. HqsK is capable of also phosphorylating LuxU, linking NO sensing to expression of quorum sensing genes.
